Text mining of the figure suggests these Homo sapiens genes: JAG1, JAG2, DLL1, DLL3, DLL4
Text mining of the figure suggests these Mus musculus genes: Jag1, Jag2, Dll1, Dll3, Dll4, gs, Gs, fc, Notch1, Notch2, Notch3, Notch4

Caption: Therapeutic targets in the Notch signaling pathway. The Notch pathway can be targeted by small molecule Gamma Secretase Inhibitors (GSI), antibodies (Anti-Notch, Anti-Dll4), decoys, and peptides.
Paper: Taming the Notch Transcriptional Regulator for Cancer Therapy. Luca Tamagnone, et al. Molecules. 2018 Feb;23(2):431. PMC6017063, F1
Pathway figure: Therapeutic targets in the Notch signaling pathway
